Drug: Solithromycin (JAN/USAN)
KEGG drug D09965

Properties
  Formula: C43H65FN6O10
  Exact mass: 844.4746
  Mol weight: 845.01

Efficacy
  Antibiotic, Protein biosynthesis inhibitor

Targets
  50S ribosomal subunit

Pathways of the targets
  Ribosome (ko03010)

Interactions
  Drug interaction

Classification
  Anatomical Therapeutic Chemical (ATC) classification > J ANTIINFECTIVES FOR SYSTEMIC USE > J01 ANTIBACTERIALS FOR SYSTEMIC USE > J01F MACROLIDES, LINCOSAMIDES AND STREPTOGRAMINS > J01FA Macrolides > J01FA16 Solithromycin
  Antimicrobials > Antibacterials > Protein biosynthesis inhibitor > Macrolide

Comment
  ATC code: J01FA16

Cross-references
  CAS: 760981-83-7
  PubChem: 135626688
  LigandBox: D09965
